dTDP-4-oxo-3-methyl-2,6-dideoxy-beta-L-glucose (cpd04027) in ModelSEED biochemistry

formula C17H24N2O14P2, charge -2, mass 542.0

Formed in:
- S-Adenosyl-L-methionine + dTDP-4-oxo-2,6-dideoxy-L-glucose <=> S-Adenosyl-homocysteine + H+ + dTDP-4-oxo-3-methyl-2,6-dideoxy-beta-L-glucose (rxn03817)
Consumed in:
- 2 H+ + dTDP-4-oxo-3-methyl-2,6-dideoxy-beta-L-glucose <=> dTDP-beta-L-mycarose (rxn03818)